Organism: Arabidopsis thaliana
Source: PlantGSEA

Genes (14):
CYP79F1, CYP79F2, CYP83A1, FMO, FMO GS-OX1, FMO GS-OX2, FMO GS-OX3, FMO GS-OX4, FMO GS-OX5, SOT16, SOT17, SOT18, SUR1, UGT74B1

Set: GLUCOSINOLATE_BIOSYNTHESIS_FROM_PENTAHOMOMETHIONINE
glucosinolate biosynthesis from pentahomomethionine
Collection: other
